cAMP-PKA signaling
Mus musculus, MitoCarta3.0 (Rath et al. 2021, PMID:33174596)

Parent terms: is a Signaling

Members (6):
- Adcy10 (adenylate cyclase 10): (membrane)
- Akap1 (A kinase anchor protein 1): (outer membrane)
- Akap10 (A kinase anchor protein 10): (outer membrane)
- Pde2a (phosphodiesterase 2A, cGMP-stimulated): (inner membrane)
- Prkaca (protein kinase, cAMP dependent, catalytic, alpha): (inner membrane)
- Sphkap (SPHK1 interactor, AKAP domain containing): (inner membrane)
